10 reactions in ModelSEED biochemistry, ordered through shared intermediates.

1. chondroitin ABC eliminase (ambiguous) (rxn18950): Chondroitin-Sulfate-A <=> 4-Deoxy-beta-D-gluc-4-enuronosyl-(1,3)-N-acetyl-D-galactosamine 4-sulfate. EC 4.2.2.20
2. 4-Deoxy-beta-D-gluc-4-enuronosyl-(1,3)-N-acetyl-D-galactosamine-4-sulfate 4-sulfohydrolase (rxn02511): H2O + 4-Deoxy-beta-D-gluc-4-enuronosyl-(1,3)-N-acetyl-D-galactosamine 4-sulfate => Sulfate + H+ + 4-Deoxy-beta-D-gluc-4-enuronosyl-(1,3)-N-acetyl-D-galactosamine. EC 3.1.6.9
3. gellan tetrasaccharide unsaturated glucuronyl hydrolase (rxn22505): H2O + 4-Deoxy-beta-D-gluc-4-enuronosyl-(1,3)-N-acetyl-D-galactosamine <=> N-Acetyl-beta-D-galactosamine + 5-keto-4-deoxyuronate. EC 3.2.1.179; dG'0 4.9 +/- 0.7 kcal/mol (eQuilibrator)
4. unsaturated glucuronyl hydrolase (ambiguous) (rxn22504): H2O + 4-Deoxy-beta-D-gluc-4-enuronosyl-(1,3)-N-acetyl-D-galactosamine 6-sulfate <=> N-Acetyl-D-galactosamine 6-sulfate + 5-keto-4-deoxyuronate. EC 3.2.1.180; dG'0 5.3 +/- 0.7 kcal/mol (eQuilibrator)
5. unnamed reaction (rxn42010): H2O + 4-Deoxy-beta-D-gluc-4-enuronosyl-(1,3)-N-acetyl-D-galactosamine 6-sulfate <=> 5-Dehydro-4-deoxy-D-glucuronate + N-Acetyl-D-galactosamine 6-sulfate. EC 3.2.1.180; dG'0 -2.7 +/- 0.5 kcal/mol (eQuilibrator)
6. chondroitin-sulfate-ABC exolyase (rxn18951): (nothing) => 4-Deoxy-beta-D-gluc-4-enuronosyl-(1,3)-N-acetyl-D-galactosamine 4-sulfate. EC 4.2.2.21
7. chondroitin AC lyase (rxn21962): Chondroitin-Sulfate-C <=> 4-Deoxy-beta-D-gluc-4-enuronosyl-(1,3)-N-acetyl-D-galactosamine 6-sulfate. EC 4.2.2.20, 4.2.2.5
8. 4-Deoxy-beta-D-gluc-4-enuronosyl-(1,3)-N-acetyl-D-galactosamine-6-sulfate 6-sulfohydrolase (rxn02512): H2O + 4-Deoxy-beta-D-gluc-4-enuronosyl-(1,3)-N-acetyl-D-galactosamine 6-sulfate => Sulfate + H+ + 4-Deoxy-beta-D-gluc-4-enuronosyl-(1,3)-N-acetyl-D-galactosamine. EC 3.1.6.10
9. unnamed reaction (rxn48322): H2O + 4-Deoxy-beta-D-gluc-4-enuronosyl-(1,3)-N-acetyl-D-galactosamine => 5-Dehydro-4-deoxy-D-glucuronate + N-acetyl-D-galactosamine. dG'0 -3.1 +/- 0.5 kcal/mol (eQuilibrator)
10. chondroitin-sulfate-ABC exolyase (rxn21993): (nothing) => 4-Deoxy-beta-D-gluc-4-enuronosyl-(1,3)-N-acetyl-D-galactosamine 6-sulfate. EC 4.2.2.21

Name of this MetaCyc pathway: chondroitin sulfate degradation I (bacterial)
Classes: Glycosaminoglycan Degradation; Polysaccharide Degradation; Polymeric Compound Degradation; Carbohydrate Degradation; Degradation/Utilization/Assimilation